E3 ubiquitin ligase: MKRN1 (makorin ring finger protein 1)
Species: Homo sapiens
Database: UbiBrowser, known E3 ligase substrates
Description: E3 family: RING

Substrates (10):
- -: PMID 22199232
- CDKN1A (cyclin dependent kinase inhibitor 1A): Under severe stress conditions, however, MKRN1 primarily induced the efficient degradation of p21; PMID 19536131
- CDKN2A (cyclin dependent kinase inhibitor 2A): PMID 23104211
- FILIP1 (filamin A interacting protein 1): These substrates include FILIP1, p53/TP53, CDKN1A and TERT.
- KCNH1 (potassium voltage-gated channel subfamily H member 1): MKRN1 promotes polyubiquitination and ER-associated proteasomal degradation of immature Eag1 proteins; PMID 33647316
- PABPC1 (poly(A) binding protein cytoplasmic 1): Ubiquitin remnant profiling and in vitro ubiquitylation assays uncover PABPC1 and ribosomal protein RPS10 as direct ubiquitylation substrates of MKRN1; PMID 31640799
- POLG (DNA polymerase gamma, catalytic subunit): PMID 22199232
- RPS10 (ribosomal protein S10): Ubiquitin remnant profiling and in vitro ubiquitylation assays uncover PABPC1 and ribosomal protein RPS10 as direct ubiquitylation substrates of MKRN1; PMID 31640799
- TERT (telomerase reverse transcriptase): Furthermore, we have used the yeast two-hybrid method to identify a novel RING finger gene (MKRN1) encoding an E3 ligase that mediates ubiquitination of hTERT; PMID 15805468
- TP53 (tumor protein p53): Ubiquitinated by MKRN1 at Lys-291 and Lys-292, which leads to proteasomal degradation
